Messiha2013 - Pentose phosphate pathway model (BioModels BIOMD0000000502)

Organism: Saccharomyces cerevisiae
Publication: doi:10.7287/peerj.preprints.146v2
Annotated as: KEGG rn00030, GO:0006098

Messiha2013 - Pentose phosphate pathway model
This model describes the dynamic behaviour of the pentose phosphate pathway with the inclusion of various enzymes involved in the pathway. The model's predictions are compared with experimental observations of transient metabolite concentrations following a glucose pulse.
This model is described in the article:
Enzyme characterisation and kinetic modelling of pentose phosphate pathway in yeast.
Hanan L. Messiha, Edward Kent, Naglis Malys, Kathleen M. Carroll, Pedro Mendes, Kieran Smallbone
PeerJ PrePrints 1:e146v2
Abstract:
We present the quantification and kinetic characterisation of the enzymes of the pentose phosphate pathway in Saccharomyces cerevisiae. The data are combined into a mathematical model that describes the dynamics of this system and allows for the predicting changes in metabolite concentrations and fluxes in response to perturbations. We use the model to study the response of yeast to a glucose pulse. We then combine the model with an existing glycolysis one to study the effect of oxidative stress on carbohydrate metabolism. The combination of these two models was made possible by the standardized enzyme kinetic experiments carried out in both studies. This work demonstrates the feasibility of constructing larger network models by merging smaller pathway models.

Compartments: cell (size 1) GO:0005737

Species
- E4P: initial 0.029; CHEBI:16897; KEGG C00279
- G6L: initial 0.1; CHEBI:57955; KEGG C01236
- NADPH: initial 0.16; CHEBI:57783; KEGG C00005
- P6G: initial 0.25; CHEBI:58759; KEGG C00345
- R5P: initial 0.118; CHEBI:18189; KEGG C03736
- Ru5P: initial 0.033; CHEBI:58121; KEGG C00199
- S7P: initial 0.082; CHEBI:57483; KEGG C05382
- X5P: initial 0.041; CHEBI:57737; KEGG C00231
- NADP: initial 0.17; fixed; CHEBI:58349; KEGG C00006
- G6P: initial 0.9; fixed; CHEBI:14314; KEGG C00092
- F6P: initial 0.325; fixed; CHEBI:57579; KEGG C00085
- GAP: initial 0.067; fixed; CHEBI:58027; KEGG C00661
- GND1: initial 0.013; fixed; UniProt P38720 GND1; SGD S000001226; KEGG sce:YHR183W
- GND2: initial 0.003; fixed; UniProt P53319 GND2; SGD S000003488; KEGG sce:YGR256W
- NQM1: initial 0.02; fixed; UniProt P53228 NQM1; SGD S000003275; KEGG sce:YGR043C
- RKI1: initial 0.05; fixed; UniProt Q12189 RKI1; SGD S000005621; KEGG sce:YOR095C
- RPE1: initial 0.03; fixed; UniProt P46969 RPE1; SGD S000003657; KEGG sce:YJL121C
- SOL3: initial 0.0296; fixed; SGD S000001206; KEGG sce:YHR163W; UniProt P38858 SOL3
- TAL1: initial 0.144; fixed; SGD S000004346; KEGG sce:YLR354C; UniProt P15019 TAL1
- TKL1: initial 0.455; fixed; SGD S000006278; KEGG sce:YPR074C; UniProt P23254 TKL1
- ZWF1: initial 0.02; fixed; SGD S000005185; KEGG sce:YNL241C; UniProt P11412 ZWF1

Reactions
1. GND (biochemical reaction): P6G + NADP => Ru5P + NADPH
   modifiers: GND1 (raises the rate), GND2 (raises the rate), P6G, NADP, Ru5P, NADPH
   rate = cell * (GND1 * kcat_GND1 * P6G * NADP / (Kp6g_GND1 * Knadp_GND1) / ((1 + P6G / Kp6g_GND1 + Ru5P / Kru5p_GND1) * (1 + NADP / Knadp_GND1 + NADPH / Knadph_GND1)) + GND2 * kcat_GND2 * P6G * NADP / ((1 + P6G / Kp6g_GND2 + Ru5P / Kru5p_GND2) * (1 + NADP / Knadp_GND2 + NADPH / Knadph_GND2)))
   with kcat_GND1 = 28 per s, Kp6g_GND1 = 0.062 mM, Knadp_GND1 = 0.094 mM, Kru5p_GND1 = 0.1 mM, Knadph_GND1 = 0.055 mM, kcat_GND2 = 27.3 per s, Kp6g_GND2 = 0.115 mM, Knadp_GND2 = 0.094 mM, Kru5p_GND2 = 0.1 mM, Knadph_GND2 = 0.055 mM
   EC 1.1.1.44
2. RKI (biochemical reaction): Ru5P <=> R5P
   modifiers: RKI1 (raises the rate), Ru5P, R5P
   rate = cell * RKI1 * kcat * (Ru5P - R5P / Keq) / Kru5p / (1 + Ru5P / Kru5p + R5P / Kr5p)
   with kcat = 335 per s, Kru5p = 2.47 mM, Kr5p = 5.7 mM, Kiru5p = 9.88 mM, Keq = 4
   EC 5.3.1.6
3. RPE (biochemical reaction): Ru5P <=> X5P
   modifiers: RPE1 (raises the rate), Ru5P, X5P
   rate = cell * RPE1 * kcat * (Ru5P - X5P / Keq) / Kru5p / (1 + Ru5P / Kru5p + X5P / Kx5p)
   with kcat = 4020 per s, Kru5p = 5.97 mM, Kx5p = 7.7 mM, Keq = 1.4
   EC 5.1.3.1
4. SOL (biochemical reaction): G6L => P6G
   modifiers: SOL3 (raises the rate), G6L, P6G
   rate = cell * SOL3 * kcat * G6L / Kg6l / (1 + G6L / Kg6l + P6G / Kp6g)
   with kcat = 4.3 per s, Kg6l = 0.8 mM, Kp6g = 0.5 mM
   EC 3.1.1.31
5. TAL (biochemical reaction): GAP + S7P <=> F6P + E4P
   modifiers: TAL1 (raises the rate), NQM1 (raises the rate), GAP, S7P, F6P, E4P
   rate = cell * (TAL1 * kcat_TAL1 * (GAP * S7P - F6P * E4P / Keq) / (Kgap_TAL1 * Ks7p_TAL1) / ((1 + GAP / Kgap_TAL1 + F6P / Kf6p_TAL1) * (1 + S7P / Ks7p_TAL1 + E4P / Ke4p_TAL1)) + NQM1 * kcat_NQM1 * (GAP * S7P - F6P * E4P / Keq) / (Kgap_NQM1 * Ks7p_NQM1) / ((1 + GAP / Kgap_NQM1 + F6P / Kf6p_NQM1) * (1 + S7P / Ks7p_NQM1 + E4P / Ke4p_NQM1)))
   with kcat_TAL1 = 0.694 per s, Kgap_TAL1 = 0.272 mM, Ks7p_TAL1 = 0.786 mM, Kf6p_TAL1 = 1.44 mM, Ke4p_TAL1 = 0.362 mM, kcat_NQM1 = 0.694 per s, Kgap_NQM1 = 0.272 mM, Ks7p_NQM1 = 0.786 mM, Kf6p_NQM1 = 1.04 mM, Ke4p_NQM1 = 0.305 mM, Keq = 1.05
   EC 2.2.1.2
6. TKL (E4P:F6P) (biochemical reaction): X5P + E4P <=> GAP + F6P
   modifiers: TKL1 (raises the rate), R5P (lowers the rate), S7P (lowers the rate), X5P, E4P, GAP, F6P
   rate = cell * TKL1 * kcat * (X5P * E4P - GAP * F6P / Keq) / (Kx5p_TAL * Ke4p_TAL) / ((1 + X5P / Kx5p_TAL + GAP / Kgap_TAL) * (1 + E4P / Ke4p_TAL + F6P / Kf6p_TAL + R5P / Kr5p_TAL + S7P / Ks7p_TAL))
   with kcat = 47.1 per s, Keq = 10
   EC 2.2.1.1
7. TKL (R5P:S7P) (biochemical reaction): X5P + R5P <=> GAP + S7P
   modifiers: TKL1 (raises the rate), E4P (lowers the rate), F6P (lowers the rate), X5P, R5P, GAP, S7P
   rate = cell * TKL1 * kcat * (X5P * R5P - GAP * S7P / Keq) / (Kx5p_TAL * Kr5p_TAL) / ((1 + X5P / Kx5p_TAL + GAP / Kgap_TAL) * (1 + E4P / Ke4p_TAL + F6P / Kf6p_TAL + R5P / Kr5p_TAL + S7P / Ks7p_TAL))
   with kcat = 40.5 per s, Keq = 1.2
   EC 2.2.1.1
8. ZWF (biochemical reaction): G6P + NADP => G6L + NADPH
   modifiers: ZWF1, G6P, NADP, G6L, NADPH
   rate = cell * ZWF1 * kcat * G6P * NADP / (Kg6p * Knadp) / ((1 + G6P / Kg6p + G6L / Kg6l) * (1 + NADP / Knadp + NADPH / Knadph))
   with kcat = 189 per s, Kg6p = 0.042 mM, Knadp = 0.045 mM, Kg6l = 0.01 mM, Knadph = 0.017 mM
   EC 1.1.1.49
9. NADPH oxidase (biochemical reaction): NADPH => NADP
   modifier: NADPH
   rate = cell * k * NADPH
   with k = 1 per s
10. E4P sink (biochemical reaction): E4P => (nothing)
   modifier: E4P
   rate = cell * k * E4P
   with k = 1 per s
11. R5P sink (biochemical reaction): R5P => (nothing)
   modifier: R5P
   rate = cell * k * R5P
   with k = 1 per s

Rules and equations
- G6P = 0.9 + {44.1 * time / (48 + time + 0.45 * time^2) if time >= 0; otherwise 0}
- NADP = sum_NADP - NADPH

Parameters
sum_NADP = 0.33 mM; Kx5p_TAL = 0.67 mM; Ke4p_TAL = 0.946 mM; Kr5p_TAL = 0.235 mM; Kgap_TAL = 0.1 mM; Kf6p_TAL = 1.1 mM; Ks7p_TAL = 0.15 mM